Pathway figure: Schematic summary of major metabolic processes altered in maturing (left) and desiccating (right) spGADΔC seeds
Paper: Targeted Enhancement of Glutamate-to-γ-Aminobutyrate Conversion in Arabidopsis Seeds Affects Carbon-Nitrogen Balance and Storage Reserves in a Development-Dependent Manner. Aaron Fait, et al. Plant Physiol. 2011 Nov;157(3):1026-1042. PMC3252140, F9

Caption: Schematic summary of major metabolic processes altered in maturing (left) and desiccating (right) spGADΔC seeds. Deregulated Glu-to-GABA metabolism affects differently the metabolic network at seed maturation and seed desiccation. GABA does not accumulate during seed maturation, but amino acid content is generally reduced. In the dry seed, GABA accumulation is associated with an increased content of amino acids, an increased protein content, and a reduction of TFA. Font colors red and blue indicate increase and decrease, respectively, as compared with the control wild type, and gray indicates nonmeasured compounds. Dashed arrows indicate multiple-step pathways. The thickness of the TCA cycle circular scheme refers to the reduced TCA cycle activity during seed desiccation. suggest that 2-OG-dependent GABA-T activity is not present in plants. In italics are given the genes associated with metabolic processes whose expression was significantly changed in the transgenics (Supplemental Tables S3 and S4). Abbreviations not used in the text are as follows: AGT3, Ala:glyoxylate aminotransferase 3; ASA1, anthranilate synthase α-subunit 1; AspFP, Asp family pathway; ATBFRUCT1/ATCWINV1, Arabidopsis cell wall invertase 1; ATCYSC1, Cys synthase C1; ATGSR2, Gln synthetase 2; ATNADP-ME2, NADP-malic enzyme 2; ATPANK1, pantothenate kinase 1; ATPAO4, polyamine oxidase 4; CP1, Cys proteinase 1; CYP71A13, indoleacetaldoxime dehydratase; DIN10, dark-inducible 10 hydrolase; FA, fatty acids; FabG, fatty acid biosynthesis, 3-oxoacyl-(acyl-carrier protein) reductase; GDH, Glu dehydrogenase; LCFAL, long-chain fatty acid-CoA ligase/long-chain acyl-CoA synthetase; OAA, oxaloacetate; 2-OGDH, 2-oxoglutarate dehydrogenase E2 component (dihydrolipoamide succinyltransferase); PEN2, penetration 2 hydrolase; PGMase, phosphoglycerate mutase; PPDK, pyruvate orthophosphate dikinase; PS, storage protein; SAM1, S-adenosyl-Met synthetase 1; Shk, shikimate; SHM4, Ser hydroxymethyltransferase 4; SK, shikimate kinase; SSA, succinic semialdehyde; SuccA, succinate; SuccCoA, succinyl-CoA; TAG, triacylglycerol; TRP1, anthranilate phosphoribosyltransferase; TS, Trp synthase; UGT73C7 and UGT73B5, UDP-glycosyltransferase.
